Corn Oil
Mus musculus, Comparative Toxicogenomics Database, MeSH D003314

Corn Oil results in increased expression of mRNA:
- Birc3, Ca6, Card9, Cldn9, Gjd2, Hsp90aa1, Il18, Irak1, Irf5, Irf7, Jun, Map2k1, Map2k3, Map3k7, Mapk1, Mapk14, Mapk3, Myd88, Nfkbia, Nlrc4, Pik3ca, Pycard, Rac1, Ripk1, Ripk2, Sugt1, Ticam1, Tjp2, Tjp3, Tnfrsf1a, Tollip (PMID 33263755)
- Ccl3, Il4, Syk (PMID 23409006)

Corn Oil results in decreased expression of mRNA:
- Cav3, Cldn1, Xiap (PMID 33263755)
- Cox7a1, Cox8b, Il4 (PMID 23409006)

Corn Oil results in decreased activity of protein:
- Nfe2l2 (PMID 30203046)
- Sod1 (PMID 17194920)

Corn Oil results in decreased expression of protein:
- Cat (PMID 36432690)

Interactions in context:
- [Estradiol co-treated with Progesterone co-treated with Corn Oil] results in increased expression of AREG mRNA (PMID 32186404)
- [Estradiol co-treated with Progesterone co-treated with Corn Oil] results in increased expression of BMP2 mRNA (PMID 32186404)
- [Estradiol co-treated with Progesterone co-treated with Corn Oil] results in increased expression of CALCA mRNA (PMID 32186404)
- [bisphenol A co-treated with Resveratrol co-treated with Corn Oil] results in decreased expression of CAT protein (PMID 36432690)
- [bisphenol A co-treated with Resveratrol co-treated with Corn Oil] results in increased expression of CPT1A mRNA (PMID 36432690)
- [bisphenol A co-treated with Resveratrol co-treated with Corn Oil] results in increased expression of CPT2 mRNA (PMID 36432690)
- [bisphenol A co-treated with Resveratrol co-treated with Corn Oil] results in increased expression of CROT mRNA (PMID 36432690)
- [Estradiol co-treated with Progesterone co-treated with Corn Oil] results in increased expression of FST mRNA (PMID 32186404)
- [Estradiol co-treated with Progesterone co-treated with Corn Oil] results in increased expression of HOXA11 mRNA (PMID 32186404)
- [Estradiol co-treated with Progesterone co-treated with Corn Oil] results in increased expression of IHH mRNA (PMID 32186404)
- [bisphenol A co-treated with Resveratrol co-treated with Corn Oil] results in increased expression of LCAT mRNA (PMID 36432690)
- Corn Oil results in increased activity of and results in increased cleavage of LOX protein (PMID 26240151)
- [bisphenol A co-treated with Resveratrol co-treated with Corn Oil] results in increased expression of MTR mRNA (PMID 36432690)
- [Estradiol co-treated with Progesterone co-treated with Corn Oil] results in increased expression of PTGS2 mRNA (PMID 32186404)
- [bisphenol A co-treated with Resveratrol co-treated with Corn Oil] results in increased expression of SLC25A20 mRNA (PMID 36432690)
- [Corn Oil co-treated with Iron, Dietary] results in decreased activity of SOD1 protein (PMID 17194920)
- [Corn Oil co-treated with Iron] results in decreased activity of SOD1 protein (PMID 17194920)
- Iron, Dietary promotes the reaction [Corn Oil results in decreased activity of SOD1 protein] (PMID 17194920)
- Iron promotes the reaction [Corn Oil results in decreased activity of SOD1 protein] (PMID 17194920)

Effects on cell and tissue processes:
- [bisphenol A co-treated with Resveratrol co-treated with Corn Oil] affects amino acid metabolic process, in Plasma (PMID 36432690)
- [[bisphenol A co-treated with Resveratrol co-treated with Corn Oil] affects amino acid metabolic process] which results in decreased abundance of Asparagine, in Plasma (PMID 36432690)
- [[bisphenol A co-treated with Resveratrol co-treated with Corn Oil] affects amino acid metabolic process] which results in decreased abundance of Glutamic Acid, in Plasma (PMID 36432690)
- [[bisphenol A co-treated with Resveratrol co-treated with Corn Oil] affects amino acid metabolic process] which results in decreased abundance of Leucine, in Plasma (PMID 36432690)
- [[bisphenol A co-treated with Resveratrol co-treated with Corn Oil] affects amino acid metabolic process] which results in decreased abundance of Norleucine, in Plasma (PMID 36432690)
- [[bisphenol A co-treated with Resveratrol co-treated with Corn Oil] affects amino acid metabolic process] which results in decreased abundance of Taurine, in Plasma (PMID 36432690)
- [[bisphenol A co-treated with Resveratrol co-treated with Corn Oil] affects amino acid metabolic process] which results in decreased abundance of Threonine, in Plasma (PMID 36432690)
- Corn Oil affects collagen biosynthetic process, in Heart (PMID 26240151)
- Corn Oil results in increased decidualization, in Uterus (PMID 36116546)
- cypermethrin inhibits the reaction [Corn Oil results in increased decidualization], in Uterus (PMID 36116546)
- [Estradiol co-treated with Progesterone co-treated with Corn Oil] results in increased decidualization, in Uterus (PMID 32186404)
- Genistein inhibits the reaction [[Estradiol co-treated with Progesterone co-treated with Corn Oil] results in increased decidualization], in Uterus (PMID 32186404)
- Corn Oil affects glutathione metabolic process, in Liver (PMID 36432690)
- [Corn Oil affects glutathione metabolic process] which results in decreased abundance of Glutathione, in Liver (PMID 36432690)
- Corn Oil affects host-mediated regulation of intestinal microbiota composition, in Ileum (PMID 33263755)
- [bisphenol A co-treated with Resveratrol co-treated with Corn Oil] results in increased lipid oxidation, in Liver (PMID 36432690)
- [[bisphenol A co-treated with Resveratrol co-treated with Corn Oil] results in increased lipid oxidation] which results in increased abundance of Malondialdehyde, in Liver (PMID 36432690)
- Corn Oil results in increased lipid oxidation, in Liver (PMID 36432690)
- [Corn Oil results in increased lipid oxidation] which results in increased abundance of Malondialdehyde, in Liver (PMID 36432690)
